Relations of Homo sapiens SUCLA2 in KEGG, through Pathway Commons
These relations were computed from reaction records, so a cited paper may support only one of the underlying steps.

SUCLA2 catalyses a step that follows the step catalysed by ACAA1; ACOT12; ACOT4; AWAT2; BBOX1; CHAT; CPT1A; CPT1B; CPT1C; CPT2 [PMID 9765291, 13783048]; ELOVL6; ENTPD3 [PMID 7592562, 9765291, 11923312, 11994049, 13163064, 13783048 and 1 more]; GCAT [PMID 2263504, 9765291, 10712613, 13783048]; GNPAT; GNPNAT1; LPCAT3; LPGAT1; MBOAT1; MBOAT7; OXCT2 [PMID 9765291, 10964512, 11756565]; PLOD1; PLOD2; PLOD3; SOAT1; TAFAZZIN.
SUCLA2 catalyses a step that follows the step catalysed by TMLHE.
SUCLA2 catalyses a step that precedes the step catalysed by AACS; AASDHPPT; ACAA1; AWAT2; CPT1A; CPT1B; CPT1C; CPT2 [PMID 1528846, 1988962, 7711730, 9765290, 9765291, 10727444 and 6 more]; ELOVL6; ENTPD3 [PMID 7592562, 9765291, 13783048]; ENTPD5; GCAT [PMID 2263504, 3536927, 9765290, 9765291, 10712613, 10727444 and 5 more]; NUDT16; OXCT2 [PMID 9765291, 10964512, 11756565]; SOAT1.